biliverdin reductase (EC 1.3.1.24): catalytic mechanism

Biliverdin reductase is an evolutionarily conserved soluble protein found primarily in mammalian species. The enzyme reduces the gamma-methylene bridge of biliverdin to form bilirubin in the presence of the NAD(P)H cofactor. The reductase is also a serine/threonine kinase which is activated by oxygen radicals and traslocates into the nucleus in response to cGMP and oxidative stress. The substrate and product are immune function modulators and, based on their anti-oxidant properties, it has been suggested, although not universally accepted that biliverdin and bilirubin play a protective role in the cell.
Reference protein: Biliverdin reductase A, Blvra (P46844) of Rattus norvegicus (Rat)
Reaction: hydron (CHEBI:15378) + NADH(2-) (CHEBI:57945) + biliverdin(2-) (CHEBI:57991) => bilirubin(2-) (CHEBI:57977) + NAD(1-) (CHEBI:57540)

Catalytic residues:
- Glu96 (Glu96 in PDB 1gcu chain A, CATH 3.40.50.720): electrostatic stabiliser
- Tyr97 (Tyr97 in PDB 1gcu chain A, CATH 3.40.50.720): electrostatic stabiliser, proton acceptor, proton donor
- Glu123 (Glu123 in PDB 1gcu chain A, CATH 3.40.50.720): electrostatic stabiliser
- Glu126 (Glu126 in PDB 1gcu chain A, CATH 3.30.360.10): electrostatic stabiliser
- Ser170 (Ser170 in PDB 1gcu chain A, CATH 3.30.360.10): electrostatic stabiliser
- Arg171 (Arg171 in PDB 1gcu chain A, CATH 3.30.360.10): electrostatic stabiliser

Mechanism proposal 1 (rating 1 of 3): Biliverdin reductase catalyses the reduction of the biliverdin gamma-methylene bridge with a hydride donated by the NAD(P)H cofactor, initiated by proton transfer from a residue to the pyrrole ring nitrogen. It is unknown whether the protonation and hydride transfer are concerted or sequential. Mutagenesis has shown catalytic activity to remain at 50% when the putative general acid Tyr 97 is mutated to Ala, indicating that this residue is not essential for catalysis, although no other acid has been identified. Instead of a general acid role, the residue may influence the substrate conformation, and so increasing hydride transfer reactivity. Surrounding Glu residues are thought to stabilise the positively charged NAD(P)+.
Step 1. The methene bridge accepts a hydride from the nicotinamide C4 carbon and the nitrogen of the C ring pyrrole accepts a proton from Tyr97. The proton and hydride transfers may be concerted (as shown) or sequential.
Step 2. In an inferred step Tyr97 is reprotonated to regenerate the native state of the enzyme.
Chemical components: bimolecular nucleophilic addition, inferred reaction step, overall product formed, native state of enzyme regenerated, hydride transfer, cofactor used, overall reactant used, aromatic unimolecular elimination by the conjugate base, proton transfer
References: (PMID:20547221); (PMID:15870194); (PMID:12079357); (PMID:18241201)
